Pde8a (MGI:MGI:1277116)
Organism: Mus musculus
Type: Gene Ontology causal activity model

Annotated activities:
- Pde8a has 3',5'-cyclic-AMP phosphodiesterase activity [direct assay: PMID 9671792]